MNXR172971: reaction in the MetaNetX namespace

Reaction: Cqm1 + Toxin A = Enzyme-ligand complex
Not balanced or not checked.
Compounds:
- Cqm1 (MNXM1100242; sabiorkM:31303)
- Toxin A (MNXM1100243; sabiorkM:31304)
- Enzyme-ligand complex (MNXM162296; sabiorkM:29030)

The same reaction in each source database:
- SABIO-RK 15204: Cqm1 + Toxin A = Enzyme-ligand complex
